Organism: Homo sapiens

Ligands in cell-cell communication lists:
1. TPH1 (Tryptophan 5-hydroxylase 1): listed by CellTalkDB, HPMR (via LIANA), LIANA consensus, LRdb, NicheNet v1, NicheNet v2, OmniPath ligrecextra, iTALK; stimulation; PMID 32196115, 10953292
2. S100A10 (Protein S100-A10): listed by Cellinker (via LIANA), ConnectomeDB2025, LIANA consensus, NicheNet v2; inferred from the human pair; PMID 19211900
3. DDC (Aromatic-L-amino-acid decarboxylase): listed by OmniPath ligrecextra, Pavlicev 2017
4. Serotonin: listed by MEBOCOST, MetaLinksDB; metabolite receptor; metabolite activation; metabolite binding; score 998; PMID 28555718, 29860743, 23964727, 24074042
5. (-)-Morphine: listed by MetaLinksDB; metabolite binding; score 442
6. 2-Arachidonyl Glycerol ether: listed by MetaLinksDB; metabolite binding; score 205
7. 5-HT (made or released through TPH1+SLC18A1): listed by CellPhoneDB v5; Signaling by Serotonin; ligand-receptor
8. 5-HT (made or released through TPH1+SLC18A2): listed by CellPhoneDB v5; Signaling by Serotonin; ligand-receptor
9. 5-HT (made or released through TPH1+SLC6A4): listed by CellPhoneDB v5; Signaling by Serotonin; ligand-receptor
10. 5-HT (made or released through TPH2+SLC18A1): listed by CellPhoneDB v5; Signaling by Serotonin; ligand-receptor
11. 5-HT (made or released through TPH2+SLC18A2): listed by CellPhoneDB v5; Signaling by Serotonin; ligand-receptor
12. 5-HT (made or released through TPH2+SLC6A4): listed by CellPhoneDB v5; Signaling by Serotonin; ligand-receptor
13. 5-HT-DOPA (made or released through DDC): listed by CellChatDB v2; SerotoninDopamin signalling; non-protein signaling
14. 5HT (made or released through TPH1+TPH2+DDC+SLC18A1+SLC18A2): listed by NeuronChatDB; Neurotransmitter
15. AGT (Angiotensinogen): listed by NicheNet v1; predicted
16. ANXA1 (Annexin A1): listed by NicheNet v1; predicted
17. APLN (Apelin): listed by NicheNet v1; predicted
18. APP (Amyloid-beta precursor protein): listed by NicheNet v1; predicted
19. Acetaldehyde: listed by MetaLinksDB; metabolite binding; score 322
20. Acetylcholine: listed by MetaLinksDB; metabolite activation; score 933
21. Adenosine: listed by MetaLinksDB; metabolite binding; score 928
22. Alfentanil: listed by MetaLinksDB; metabolite binding; score 273
23. Amitriptyline: listed by MetaLinksDB; metabolite binding; score 930
24. Amoxapine: listed by MetaLinksDB; metabolite binding; score 850; metabolite inhibition
25. Amphetamine: listed by MetaLinksDB; metabolite binding; score 402
26. Anandamide: listed by MetaLinksDB; metabolite binding; score 279
27. C3 (Complement C3): listed by NicheNet v1; predicted
28. C5 (Complement C5): listed by NicheNet v1; predicted
29. CCL19 (C-C motif chemokine 19): listed by NicheNet v1; predicted
30. CCL20 (C-C motif chemokine 20): listed by NicheNet v1; predicted
31. CCL21 (C-C motif chemokine 21): listed by NicheNet v1; predicted
32. CCL25 (C-C motif chemokine 25): listed by NicheNet v1; predicted
33. CCL27 (C-C motif chemokine 27): listed by NicheNet v1; predicted
34. CCL28 (C-C motif chemokine 28): listed by NicheNet v1; predicted
35. CCL5 (C-C motif chemokine 5): listed by NicheNet v1; predicted
36. CORT (Cortistatin): listed by NicheNet v1; predicted
37. CXCL10 (C-X-C motif chemokine 10): listed by NicheNet v1; predicted
38. CXCL11 (C-X-C motif chemokine 11): listed by NicheNet v1; predicted
39. CXCL12 (Stromal cell-derived factor 1): listed by NicheNet v1; predicted
40. CXCL13 (C-X-C motif chemokine 13): listed by NicheNet v1; predicted
41. CXCL16 (C-X-C motif chemokine 16): listed by NicheNet v1; predicted
42. CXCL2 (C-X-C motif chemokine 2): listed by NicheNet v1; predicted
43. CXCL3 (C-X-C motif chemokine 3): listed by NicheNet v1; predicted
44. CXCL5 (C-X-C motif chemokine 5): listed by NicheNet v1; predicted
45. CXCL6 (C-X-C motif chemokine 6): listed by NicheNet v1; predicted
46. CXCL9 (C-X-C motif chemokine 9): listed by NicheNet v1; predicted
47. Carvedilol: listed by MetaLinksDB; metabolite binding; score 318
48. Chlorpromazine: listed by MetaLinksDB; metabolite binding; score 333
49. Ciprofloxacin: listed by MetaLinksDB; metabolite binding; score 282
50. Clenbuterol: listed by MetaLinksDB; metabolite binding; score 276
51. Cocaine: listed by MetaLinksDB; metabolite activation; score 912
52. Cyclohexylamine: listed by MetaLinksDB; metabolite binding; score 361
53. D-Mannose: listed by MetaLinksDB; metabolite binding; score 322
54. Desipramine: listed by MetaLinksDB; metabolite binding; score 399
55. Dopamine: listed by MetaLinksDB; metabolite activation; metabolite binding; score 967; score 968
56. GAL (Galanin peptides): listed by NicheNet v1; predicted
57. Glycine: listed by MetaLinksDB; metabolite binding; score 350
58. HEBP1 (Heme-binding protein 1): listed by NicheNet v1; predicted
59. Histamine: listed by MetaLinksDB; metabolite binding; score 944; metabolite activation
60. INSL5 (Insulin-like peptide INSL5): listed by NicheNet v1; predicted
61. KNG1 (Kininogen-1): listed by NicheNet v1; predicted
62. MG(0:0/20:4(5Z,8Z,11Z,14Z)/0:0): listed by MetaLinksDB; metabolite binding; score 910
63. NMS (Neuromedin-S): listed by NicheNet v1; predicted
64. NMU (Neuromedin-U): listed by NicheNet v1; predicted
65. NPB (Neuropeptide B): listed by NicheNet v1; predicted
66. NPW (Neuropeptide W): listed by NicheNet v1; predicted
67. NPY (Pro-neuropeptide Y): listed by NicheNet v1; predicted
68. Norepinephrine: listed by MetaLinksDB; metabolite binding; score 941
69. Nortriptyline: listed by MetaLinksDB; metabolite binding; score 338
70. Oxymetazoline: listed by MetaLinksDB; metabolite binding; score 993
71. PA(16:0/16:0): listed by MetaLinksDB; metabolite binding; score 322
72. PDYN (Proenkephalin-B): listed by NicheNet v1; predicted
73. PE(16:0/16:0): listed by MetaLinksDB; metabolite binding; score 322
74. PENK (Proenkephalin-A): listed by NicheNet v1; predicted
75. PF4 (Platelet factor 4): listed by NicheNet v1; predicted
76. PMCH (Pro-MCH): listed by NicheNet v1; predicted
77. PNOC (Prepronociceptin): listed by NicheNet v1; predicted
78. POMC (Pro-opiomelanocortin): listed by NicheNet v1; predicted
79. PPBP (Platelet basic protein): listed by NicheNet v1; predicted
80. PPY (Pancreatic polypeptide prohormone): listed by NicheNet v1; predicted
81. PYY (Peptide YY): listed by NicheNet v1; predicted
82. Palmitic acid: listed by MetaLinksDB; metabolite binding; score 467; metabolite activation
83. Penbutolol: listed by MetaLinksDB; metabolite binding; score 837; metabolite inhibition
84. Polyoxyethylene 40 monostearate: listed by MetaLinksDB; metabolite binding; score 287
85. Prazosin: listed by MetaLinksDB; metabolite binding; score 522
86. Propane: listed by MetaLinksDB; metabolite binding; score 573
87. Prostaglandin E1: listed by MetaLinksDB; metabolite binding; score 271
88. Prostaglandin E2: listed by MetaLinksDB; metabolite binding; score 928
89. RLN3 (Relaxin-3): listed by NicheNet v1; predicted
90. Retinal: listed by MetaLinksDB; metabolite binding; score 322
91. SAA1 (Serum amyloid A-1 protein): listed by NicheNet v1; predicted
92. SLC18A1+TPH1: listed by OmniPath ligrecextra; PMID 23328530
93. SLC18A1+TPH2: listed by OmniPath ligrecextra; PMID 23328530
94. SLC18A2+TPH1: listed by OmniPath ligrecextra; PMID 23328530
95. SLC18A2+TPH2: listed by OmniPath ligrecextra; PMID 23328530
96. SLC6A4+TPH1: listed by OmniPath ligrecextra; PMID 23328530
97. SLC6A4+TPH2: listed by OmniPath ligrecextra; PMID 23328530
98. SST (Somatostatin): listed by NicheNet v1; predicted
99. SerotoninDopamin (made or released through DDC): listed by CellPhoneDB v5; Signaling by Serotonin/Dopamine; ligand-receptor
100. TPH1+SLC18A1: listed by CellChatDB v2; 5-HT signalling; non-protein signaling; PMID 23328530
101. TPH1+SLC18A2: listed by CellChatDB v2; 5-HT signalling; non-protein signaling; PMID 23328530
102. TPH1+SLC6A4: listed by CellChatDB v2; 5-HT signalling; non-protein signaling; PMID 23328530
103. TPH2+SLC18A1: listed by CellChatDB v2; 5-HT signalling; non-protein signaling; PMID 23328530
104. TPH2+SLC18A2: listed by CellChatDB v2; 5-HT signalling; non-protein signaling; PMID 23328530
105. TPH2+SLC6A4: listed by CellChatDB v2; 5-HT signalling; non-protein signaling; PMID 23328530
106. Tamsulosin: listed by MetaLinksDB; metabolite binding; score 325
107. Thioproperazine: listed by MetaLinksDB; metabolite binding; score 275
108. Thymidine: listed by MetaLinksDB; metabolite binding; score 205
109. Trazodone: listed by MetaLinksDB; metabolite binding; score 282
110. Trehalose: listed by MetaLinksDB; metabolite binding; score 322
111. Tryptamine: listed by MEBOCOST; metabolite receptor
112. Valsartan: listed by MetaLinksDB; metabolite binding; score 417; metabolite activation
113. Xylometazoline: listed by MetaLinksDB; metabolite binding; score 685
114. beta-Ionone: listed by MetaLinksDB; metabolite binding; score 322

Receptor: HTR1B
Protein name: 5-hydroxytryptamine receptor 1B